L-phenylalanine degradation in Pseudomonas fluorescens (strain Pf0-1)

Class: Amino-acid degradation

Sub-pathway: acetoacetate and fumarate from L-phenylalanine
Step 4 of 6: Homogentisate 1,2-dioxygenase, gene hmgA (Pfl01_0910), UniProt Q3KHV3, EC 1.13.11.5
  homogentisate + O2 = 4-maleylacetoacetate + H(+) [RHEA:15449]
  Cofactors: Fe cation
  Function: Involved in the catabolism of homogentisate (2,5-dihydroxyphenylacetate or 2,5-OH-PhAc), a central intermediate in the degradation of phenylalanine and tyrosine. Catalyzes the oxidative ring cleavage of the aromatic ring of homogentisate to yield maleylacetoacetate.
  Evidence for the pathway: by sequence model
